Regulator: SHU complex
Type: complex
Organism: Homo sapiens
Identifier: SIGNOR-C572
Members: PDS5B, ZSWIM7, SPIDR, SWSAP1

Targets:
1. SHU complex (complex) up-regulates the activity of RAD51 by binding. PMID 34253720